Current status of carbon monoxide dehydrogenases (CODH) and their potential for electrochemical applications
Current status of carbon monoxide dehydrogenases (CODH) and their potential for electrochemical applications. Rebecca Bährle, et al. Bioresour Bioprocess. 2023 Dec;10(1):84. PMC10992861, F1

Currently known seven natural autotrophic CO2 fixation pathways. The respective carbon fixing enzymes (red) and ATP demand are depicted. Aerobic pathways (mint) include the CBB cycle, 3HP/4 HB cycle and 3HPA bicycle. The WL pathway, rGly pathway, rTCA cycle and DC/HB cycle are anaerobic pathways (orange). (modified after Shi et al. )

Text mining of the figure suggests these Homo sapiens genes: WDTC1, ATP8A2, APRT, MFAP1, PAEP, PREP, PTPN22, RTCA, GSTM1
